Glutathione metabolism in Lacticaseibacillus casei
Subsystem of Koduru2022 - Lactobacillus casei LC5 (BioModels MODEL2210190003), a genome-scale metabolic model of Lacticaseibacillus casei. It holds 6 reactions and 6 genes.

reaction | equation | compartment | EC | gene rule | PMID
AMPTASECG: alanyl aminopeptidase (cys-gly) | Cys-Gly + H2O ⇌ L-Cysteine + Glycine | cytosol | 3.4.11.2 | COBRAProtein556 | -
GLUCYS: glutamate-cysteine ligase | ATP + L-Cysteine + L-Glutamate → ADP + gamma-L-Glutamyl-L-cysteine + H+ + Phosphate | cytosol | 6.3.2.2 | COBRAProtein279 | -
GTHS: glutathione synthetase | ATP + gamma-L-Glutamyl-L-cysteine + Glycine → ADP + Reduced glutathione + H+ + Phosphate | cytosol | 6.3.2.3 | COBRAProtein279 | -
GTHP: glutathione peroxidase | 2 Reduced glutathione + Hydrogen peroxide → Oxidized glutathione + 2 H2O | cytosol | 1.11.1.9 | COBRAProtein301 | -
GTHRD: glutathione-disulfide reductase | 2 Reduced glutathione + NADP+ ⇌ Oxidized glutathione + H+ + NADPH | cytosol | 1.8.1.7 | COBRAProtein303 or COBRAProtein302 | -
AMPTASEPG: aminopeptidase (pro-gly) | H2O + L-Prolinylglycine → Glycine + L-Proline | cytosol | 3.4.11.2 | COBRAProtein557 | -